Benzylamine (cpd11230) in ModelSEED biochemistry

formula C7H10N, charge 1, mass 108.0; SMILES [NH3+]Cc1ccccc1; InChIKey WGQKYBSKWIADBV-UHFFFAOYSA-O

Synonyms: Benzenemethanamine; benzylaminium cation; benzylaminium(1+); benzylammmonium; phenylmethanaminium; phenylmethylaminium

KEGG C15562; MetaCyc BENZYLAMINE; ChEBI 225238

Formed in:
- H2O + N-Benzylformamide => Formate + Benzylamine (rxn05055, EC 3.5.1.91)
Consumed in:
- H2O + O2 + Benzylamine => NH3 + H2O2 + Benzaldehyde (rxn43098, EC 1.4.3.13)
- Pyruvate + Benzylamine <=> L-Alanine + Benzaldehyde (rxn55645)